Grid2 (MGI:MGI:95813)
Organism: Mus musculus
Type: Gene Ontology causal activity model

Annotated activities:
- Grid2 acts causally upstream of or within regulation of neuron projection development [mutant phenotype: PMID 7891151]
- Grid2 acts causally upstream of or within regulation of neuron apoptotic process [genetic interaction, mutant phenotype: PMID 10884318]
- Grid2 acts causally upstream of or within prepulse inhibition [mutant phenotype: PMID 11488959]
- Grid2 acts causally upstream of or within synaptic transmission, glutamatergic (occurs in cerebellum Purkinje cell layer) [mutant phenotype: PMID 7766857]
- Grid2 acts causally upstream of or within excitatory postsynaptic potential (occurs in cerebellum Purkinje cell layer; occurs in Purkinje cell) [mutant phenotype: PMID 7766857]
- Grid2 has protein binding; input Itpr1 [physical interaction: PMID 15579147]
- Grid2 has protein binding; input Grid2ip [physical interaction: PMID 11826110, PMID 16168524]
- Grid2 has protein binding [physical interaction: PMID 11826110]
- Grid2 has protein binding; input Homer1 [physical interaction: PMID 15579147]
- Grid2 has protein binding; input Gopc [physical interaction: PMID 12372286]
Other statements:
- Grid2 (located in membrane) [direct assay: PMID 15579147]
- Grid2 (located in synapse (part of Purkinje cell)) [direct assay: PMID 18509461]
- Grid2 (located in synapse) [direct assay: PMID 12372286]